Regulon: MOCO_RNA_motif regulon
Species: Shewanella halifaxensis HAW-EB4
Database: RegPrecise 3
Biological process: Molybdopterin biosynthesis; Molybdenum homeostasis
Effector: Molybdenum
Regulator family: RF01055
Regulog: MOCO_RNA_motif - Shewanellaceae
Regulator type: RNA regulatory element
Size: 8 genes in 1 operons
Method: comparative genomics reconstruction; positions are relative to the first gene's start codon

Regulated operons:
Operon moaA-moaB-moaC-moaD-moaE-modA-modB-modC
  Element: GGTTGACGGTTCTCC... at -123 (score 96.6)
  moaA (Shal_0122): Molybdenum cofactor biosynthesis protein MoaA
  moaB (Shal_0123): Molybdenum cofactor biosynthesis protein MoaB
  moaC (Shal_0124): Molybdenum cofactor biosynthesis protein MoaC
  moaD (Shal_0125): Molybdenum cofactor biosynthesis protein MoaD
  moaE (Shal_0126): Molybdenum cofactor biosynthesis protein MoaE
  modA (Shal_0127): Molybdenum ABC transporter, periplasmic molybdenum-binding protein ModA (TC 3.A.1.8.1)
  modB (Shal_0128): Molybdenum ABC transporter, permease protein (TC 3.A.1.8.1)
  modC (Shal_0129): Molybdenum ABC transporter, ATP-binding protein (TC 3.A.1.8.1)
